MRPL38 (SGD:S000001653)
Organism: Saccharomyces cerevisiae S288C
Type: Gene Ontology causal activity model

Annotated activities:
- MRPL38 acts in mitochondrial translation [PMID 12392552]
- MRPL38 has structural constituent of ribosome [PMID 12392552]
Other statements:
- MRPL38 (located in mitochondrion) [PMID 16823961]
- MRPL38 (part of mitochondrial large ribosomal subunit) [PMID 12392552]